Pilavapadin (USAN/INN)
KEGG drug D13080

[Properties]
* Formula: C19H23F4N3O
* Exact mass: 385.1777
* Mol weight: 385.40

[Efficacy]
* Pain relief, Adaptor protein 2-associated kinase 1 inhibitor

[Targets]
* AAK1

[Classification]
* Target-based classification of drugs > Protein kinases > Serine/threonine kinases > Other > AAK1

[Comment]
* Treatment of neuropathic pain including diabetic peripheral neuropathy and postherpetic neuralgia
* Chemical structure group: DG03336

[Cross-references]
* CAS: 1815613-42-3
* PubChem: 507530395
